Arginine biosynthesis, glutamate => acetylcitrulline => arginine
KEGG module M00845
Class: Pathway modules > Amino acid metabolism > Arginine and proline metabolism

[Reaction steps]
1) L-Glutamate => N-Acetyl-L-glutamate. Acetyl-CoA + L-Glutamate <=> CoA + N-Acetyl-L-glutamate (R00259, EC 2.3.1.1); catalysed by bifunctional N-acetylglutamate synthase/kinase (K22478).
2) N-Acetyl-L-glutamate => N-Acetyl-L-glutamate 5-phosphate. ATP + N-Acetyl-L-glutamate <=> ADP + N-Acetyl-L-glutamate 5-phosphate (R02649, EC 2.7.2.8); catalysed by bifunctional N-acetylglutamate synthase/kinase (K22478).
3) N-Acetyl-L-glutamate 5-phosphate => N-Acetyl-L-glutamate 5-semialdehyde. N-Acetyl-L-glutamate 5-semialdehyde + Orthophosphate + NADP+ <=> N-Acetyl-L-glutamate 5-phosphate + NADPH + H+ (R03443, EC 1.2.1.38); catalysed by N-acetyl-gamma-glutamyl-phosphate reductase (argC, K00145). Genes: Arabidopsis AT2G19940; E. coli argC.
4) N-Acetyl-L-glutamate 5-semialdehyde => N-Acetylornithine. N-Acetylornithine + 2-Oxoglutarate <=> N-Acetyl-L-glutamate 5-semialdehyde + L-Glutamate (R02283, EC 2.6.1.11); catalysed by acetylornithine/N-succinyldiaminopimelate aminotransferase (argD, K00821). Genes: E. coli argD.
5) N-Acetylornithine + Carbamoyl phosphate => N-Acetyl-L-citrulline. Carbamoyl phosphate + N-Acetylornithine <=> Orthophosphate + N-Acetyl-L-citrulline (R07245, EC 2.1.3.9); catalysed by N-acetylornithine carbamoyltransferase (argF, K09065).
6) N-Acetyl-L-citrulline => L-Citrulline. N-Acetyl-L-citrulline + H2O <=> Acetate + L-Citrulline (R09107, EC 3.5.1.16); catalysed by acetylornithine deacetylase (argE, K01438). Genes: Arabidopsis AT4G17830; E. coli argE.
7) L-Citrulline + L-Aspartate => N-(L-Arginino)succinate. ATP + L-Citrulline + L-Aspartate <=> AMP + Diphosphate + N-(L-Arginino)succinate (R01954, EC 6.3.4.5); catalysed by argininosuccinate synthase (argG, ASS1, K01940). Genes: human ASS1; budding yeast ARG1; Arabidopsis AT4G24830; E. coli argG.
8) N-(L-Arginino)succinate => L-Arginine + Fumarate. N-(L-Arginino)succinate <=> Fumarate + L-Arginine (R01086, EC 4.3.2.1); catalysed by argininosuccinate lyase (argH, ASL, K01755). Genes: human ASL; budding yeast ARG4; Arabidopsis AT5G10920; E. coli argH.

[Required orthologs, block by block]
1) bifunctional N-acetylglutamate synthase/kinase (K22478)
2) N-acetyl-gamma-glutamyl-phosphate reductase (argC, K00145)
3) acetylornithine/N-succinyldiaminopimelate aminotransferase (argD, K00821)
4) N-acetylornithine carbamoyltransferase (argF, K09065)
5) acetylornithine deacetylase (argE, K01438)
6) argininosuccinate synthase (argG, ASS1, K01940)
7) argininosuccinate lyase (argH, ASL, K01755)

[Logical definition]
K22478 K00145 K00821 K09065 K01438 K01940 K01755

[Organisms with the complete set]
* 166 genomes: Bacteria 166
* Including Xylella fastidiosa 9a5c, Xylella fastidiosa Temecula1, Xylella fastidiosa M12, Xylella fastidiosa M23, Xylella fastidiosa subsp. fastidiosa GB514, Xylella fastidiosa MUL0034

[Pathways]
* Arginine biosynthesis (map00220)
* Metabolic pathways (map01100)
* Biosynthesis of amino acids (map01230)

[References]
* Morizono H et al. Acetylornithine transcarbamylase: a novel enzyme in arginine biosynthesis. J Bacteriol 188:2974-82 (2006) doi:10.1128/JB.188.8.2974-2982.2006
* Xu Y et al. Surprising arginine biosynthesis: a reappraisal of the enzymology and evolution of the pathway in microorganisms. Microbiol Mol Biol Rev 71:36-47 (2007) doi:10.1128/MMBR.00032-06
